Relations of Homo sapiens TMPO in Comparative Toxicogenomics Database, through Pathway Commons
Pathway Commons computed the links between genes from records about chemicals. Many just mean that two genes share a chemical or a treatment in the cited papers.

TMPO has its expression controlled by FGF2 [PMID 37664457]; NOG [PMID 27188386].
TMPO has its state changed by OGA.
TMPO is affected by (-)-demecolcine [PMID 23649840]; 1-chloro-2,4-dinitrobenzene; 1-nitropyrene [PMID 19041380]; 17beta-estradiol [PMID 16474171, 16514628, 19167446, 27026707]; 4,4'-sulfonyldiphenol [PMID 34186270]; 4-phenylbutyric acid [PMID 14583596]; 5-azacytidine [PMID 18720364]; Arsenic Trioxide [PMID 20458559, 26705709]; Bisphenol B [PMID 34186270]; Copper [PMID 20971185]; Dasatinib [PMID 20579391]; Enterolactone [PMID 19167446]; FR900359 [PMID 37730182]; N(alpha)-methyl-L-tryptophan [PMID 31054353]; Resveratrol [PMID 19167446, 23557933, 25311616]; afimoxifene [PMID 16514628]; all-trans-retinoic acid [PMID 15498508]; aristolochic acid A [PMID 33212167]; arsenite(3-) [PMID 22959463]; azathioprine [PMID 22623647]; benzatropine [PMID 34122009]; benzo[a]pyrene [PMID 20097212, 20106945, 21632981, 22316170]; benzo[a]pyrene diol epoxide I [PMID 19150397, 20382639]; bis(2-chloroethyl) sulfide [PMID 19845377]; bisphenol A [PMID 16474171, 25181051, 29275510, 30903817, 32145629, 34186270 and 1 more].
TMPO is affected by bortezomib [PMID 20977926]; cadmium dichloride [PMID 24527689]; caffeine [PMID 35688186]; calcitriol [PMID 21592394]; cisplatin [PMID 21858171]; clozapine [PMID 34122009]; cobalt dichloride [PMID 19320972, 19376846, 24386269]; copper(II) sulfate [PMID 19549813]; coumarin [PMID 35688186]; coumestrol [PMID 19167446]; cyclosporin A [PMID 20106945, 21632981, 25562108]; disodium selenite [PMID 24383545]; dorsomorphin [PMID 27188386]; doxorubicin [PMID 29803840]; enzyme inhibitor [PMID 23301498]; ethyl methanesulfonate [PMID 23649840]; formaldehyde [PMID 23649840]; fulvestrant [PMID 16514628]; genistein [PMID 16474171]; hydrogen peroxide [PMID 12414654]; ivermectin [PMID 32959892]; lead(0) [PMID 28903495]; leflunomide [PMID 28988120]; menadione [PMID 12414654]; methyl methanesulfonate [PMID 23649840].
TMPO is affected by methylparaben [PMID 31745603]; nickel dichloride [PMID 17312168]; palbociclib [PMID 22869556]; paracetamol [PMID 21420995, 29067470, 33387578]; perfluorononanoic acid [PMID 32588087]; perfluorooctanoic acid [PMID 26879310]; phenylmercury acetate [PMID 26272509, 27188386]; piroxicam [PMID 21858171]; polychlorobiphenyl [PMID 16474171]; propanal [PMID 26079696]; quercetin [PMID 35688186]; raloxifene hydrochloride [PMID 16514628]; ribonucleotide; sodium arsenite [PMID 28589171, 29301061, 34032870]; sulindac sulfide [PMID 16184548]; tamibarotene [PMID 15498508]; temozolomide [PMID 31758290]; tert-butyl hydroperoxide [PMID 12414654, 15336504]; testosterone [PMID 21592394]; thalidomide [PMID 18720364]; trichostatin A [PMID 26272509, 27188386, 28542535]; valproic acid [PMID 21427059, 23179753, 25979313, 27188386, 28001369, 29154799]; vorinostat [PMID 22083351].